Anticipated versus observed outcome of hydroboration of allenoate 2 with borane 1R and subsequent reaction with benzaldehyde
Enantio- and Diastereoselective Synthesis of syn-β-Hydroxy-α-Vinyl Carboxylic Esters via Reductive Aldol Reactions of Ethyl Allenecarboxylate with 10-TMS-9-Borabicyclo[3.3.2]decane and DFT Analysis of the Hydroboration Pathway. Jeremy Kister, et al. Org Lett. ;15(21):10.1021/ol4025277. PMC3849616, F2
